ARG80 (SGD:S000004645)
Organism: Saccharomyces cerevisiae S288C
Type: Gene Ontology causal activity model

Annotated activities:
- ARG80 has cis-regulatory region sequence-specific DNA binding [direct assay: PMID 12138185]
- ARG80 acts in positive regulation of transcription by RNA polymerase II (input CAR1) [mutant phenotype: PMID 8212891]
- ARG80 acts in regulation of arginine catabolic process [mutant phenotype: PMID 12138185]
- ARG80 acts in regulation of arginine biosynthetic process [mutant phenotype: PMID 5434281]
Other statements:
- ARG80 (located in nucleus) [high throughput direct assay: PMID 26928762]